MNXR171917: reaction in the MetaNetX namespace

Reaction: (15Z)-tetracosenoate + NH4(+) = (15Z)-tetracosenamide + H2O
Mass and charge balanced.
Compounds:
- (15Z)-tetracosenoate (MNXM1108399; chebi:32392), C24H45O2, charge -1, SMILES CCCCCCCC/C=C\CCCCCCCCCCCCCC(=O)[O-]
- NH4(+) (MNXM729302; chebi:28938), H4N, charge 1, SMILES [H][N+]([H])([H])[H]
- (15Z)-tetracosenamide (MNXM748318; chebi:146166), C24H47NO, charge 0, SMILES CCCCCCCC/C=C\CCCCCCCCCCCCCC(N)=O
- H2O (WATER; mnx:WATER), H2O, charge 0, SMILES [H]O[H]

The same reaction in each source database:
- Rhea 63028: (15Z)-tetracosenamide + H2O = (15Z)-tetracosenoate + NH4(+)
